Category: Left Ventricular Hypertrophy
Organism: Homo sapiens
Source: DisGeNet, disease

Members (24):
ACE, ACTA1, ADRB3, AGT, AGTR2, AHR, CKB, CKM, CMA1, COL1A1, COL3A1, EDN1, FN1, GAA, GDF15, HBEGF, MTOR, MYC, NPPA, PPP3CA, PPP3R1, REN, RPS6KB1, STK11